YHL050C (SGD:S000001042)
Organism: Saccharomyces cerevisiae S288C
Type: Gene Ontology causal activity model

Annotated activities:
- YHL050C has helicase activity [PMID 9837911]
- YHL050C has no recorded biological process [GO_REF:0000015]
Other statements:
- YHL050C has no recorded location [GO_REF:0000015]